MNXR159193: lipidA A Structure transport via ABC system periplasm

Reaction: KDO 2 lipid A [side 1] + H(+) [side 2] + ADP [side 2] + phosphate [side 2] = KDO 2 lipid A [side 2] + ATP [side 2] + H2O [side 2]
Mass and charge balanced. Transport between compartments.
Compounds:
- KDO 2 lipid A (MNXM1093281; biggM:lipaA)
- H(+) (MNXM1; mnx:PROTON), H, charge 1, SMILES [H+]
- ADP (MNXM40333; chebi:456216), C10H12N5O10P2, charge -3, SMILES NC1=NC=NC2=C1N=CN2[C@@H]1O[C@H](COP(=O)([O-])OP(=O)([O-])[O-])[C@@H](O)[C@H]1O
- phosphate (MNXM9; chebi:43474), HO4P, charge -2, SMILES [H]OP(=O)([O-])[O-]
- ATP (MNXM3; chebi:30616), C10H12N5O13P3, charge -4, SMILES NC1=NC=NC2=C1N=CN2[C@@H]1O[C@H](COP(=O)([O-])OP(=O)([O-])OP(=O)([O-])[O-])[C@@H](O)[C@H]1O
- H2O (WATER; mnx:WATER), H2O, charge 0, SMILES [H]O[H]

The same reaction in each source database:
- BiGG LIPAAabcpp (lipidA A Structure transport via ABC system periplasm): ADP C10H12N5O10P2 [cytosol] + H+ [cytosol] + Phosphate [cytosol] + KDO 2  lipid  A  C110H196N2O39P2 [periplasm] = ATP C10H12N5O13P3 [cytosol] + H2O H2O [cytosol] + KDO 2  lipid  A  C110H196N2O39P2 [cytosol]
